A mathematical model (Thymus)

Compartments: compartment (size 1) NCIT:C13413

Species
- myu: initial 0.18; fixed
- Naive T-cells N: symbol N; initial 1; NCIT:C129906

Reactions
1. export of mature naive T-cells: (nothing) => Naive T-cells N
   rate = compartment * Function_for_export_of_mature_naive_T_cells(gamma)
   GO:0072678
2. peripheral prolieferation: (nothing) => Naive T-cells N
   rate = compartment * Function_for_peripheral_proliefration(p, N)
3. cell removal due to death or phenotypic changes: Naive T-cells N => (nothing)
   modifier: myu (raises the rate)
   rate = compartment * Function_for_cell_removal_due_to_death_or_phenotypic_changes(myu, N)

Rules and equations
- myu = myu_0 + myu_1 * N^2 / (N^2 + K^2)
- gamma = gamma_0 * exp((-a) * time)

Functions
- Function_for_export_of_mature_naive_T_cells(gamma) = gamma
- Function_for_cell_removal_due_to_death_or_phenotypic_changes(myu, N) = myu * N
- Function_for_peripheral_proliefration(p, N) = p * N

Parameters
p = 0.17; gamma_0 = 1.8e+10; a = 0.044; myu_0 = 0.18; myu_1 = 0.04; K = 1e+10

This is Lewkiewics2019 - effects of aging on naive T cell populations and diversity (BioModels BIOMD0000000824).

Organism: Thymus
Publication: PMID 31201663
Annotated as: NCIT:C28159, NCIT:C129906, NCIT:C16269

This model is built by COPASI 4.24(Build197), based on paper: A mathematical model of the effects of aging on naive T-cell population and diversity
Authors: Stephanie Lewkiewicz, Yao-li Chuang, Tom Chou
Abstract: The human adaptive immune response is known to weaken in advanced age, resulting in increased severity of pathogen-born illness, poor vaccine efficacy, and a higher prevalence of cancer in the elderly. Age-related erosion of the T cell compartment has been implicated as a likely cause, but the underlying mechanisms driving this immunosenescence have not been quantitatively modeled and systematically analyzed. T cell receptor diversity, or the extent of pathogen-derived antigen responsiveness of the T cell pool, is known to diminish with age, but inherent experimental difficulties preclude accurate analysis on the full organismal level. In this paper, we formulate a mechanistic mathematical model of T cell population dynamics on the immunoclonal subpopulation level, which provides quantitative estimates of diversity. We define different estimates for diversity that depend on the individual number of cells in a specific immunoclone. We show that diversity decreases with age primarily due to diminished thymic output of new T cells and the resulting overall loss of small immunoclones.